MNXR174997: beta-glucan-transporting ATPase

Reaction: D-cellotetraose [side 1] + H(+) [side 2] + ADP [side 2] + phosphate [side 2] = D-cellotetraose [side 2] + ATP [side 2] + H2O [side 2]
Mass and charge balanced. Transport between compartments.
Compounds:
- D-cellotetraose (MNXM1371942; chebi:62974), C24H42O21, charge 0, SMILES OC[C@H]1O[C@@H](O[C@H]2[C@H](O)[C@@H](O)[C@H](O[C@H]3[C@H](O)[C@@H](O)[C@H](O[C@H]4[C@H](O)[C@@H](O)C(O)O[C@@H]4CO)O[C@@H]3CO)O[C@@H]2CO)[C@H](O)[C@@H](O)[C@@H]1O
- H(+) (MNXM1; mnx:PROTON), H, charge 1, SMILES [H+]
- ADP (MNXM40333; chebi:456216), C10H12N5O10P2, charge -3, SMILES NC1=NC=NC2=C1N=CN2[C@@H]1O[C@H](COP(=O)([O-])OP(=O)([O-])[O-])[C@@H](O)[C@H]1O
- phosphate (MNXM9; chebi:43474), HO4P, charge -2, SMILES [H]OP(=O)([O-])[O-]
- ATP (MNXM3; chebi:30616), C10H12N5O13P3, charge -4, SMILES NC1=NC=NC2=C1N=CN2[C@@H]1O[C@H](COP(=O)([O-])OP(=O)([O-])OP(=O)([O-])[O-])[C@@H](O)[C@H]1O
- H2O (WATER; mnx:WATER), H2O, charge 0, SMILES [H]O[H]
EC numbers: 3.6.3.42 (Transferred entry: 7.5.2.3)

The same reaction in each source database:
- ModelSEED rxn18693 (beta-glucan-transporting ATPase; 3.6.3.42-RXN.ce.metaexp.CPD-13205_CPD-13205; ATP phosphohydrolase (beta-glucan-exporting)): H2O [inside] + ATP [inside] + Cellotetraose [inside] = ADP [inside] + Phosphate [inside] + H+ [inside] + Cellotetraose [outside]
